Organism: Escherichia coli K-12 MG1655
Source: RegulonDB 14.5
Location: 1907226-1907591, reverse strand
Promoter sequences: the transcription start is the capital letter

Genes in order:
1. yobF (b1824): DUF2527 domain-containing protein YobF
2. cspC (b1823): transcription antiterminator and regulator of mRNA stability CspC

Transcription units:
- yobF, cspC, from promoter yobFp2, start -26 from yobF, sequence gatcgagacatgtttaaaaatggcttgccataattaacgttgtatgtgataacagatttcGggttaaacgaggtacagttc. Weak evidence, PMID 31540875.
- yobF, cspC, from promoter yobFp1 (sigma70), start -202 from yobF, sequence atgtaataacttctcccactggcctggaacaactgaacttattgaactatgttagaaaatAcgccagtttaagtatctgcc; repressed by phosphorylatedBtsR. Unrated evidence, PMID 31540875.
- yobF, cspC; activated by Nac. Weak evidence, PMID 36685725.

Operon: yobF-cspC
